Pathway figure: Inhibitors of PD-1/PD-L1 in cancers
Paper: PD-1/PD-L1 pathway: current researches in cancer. Yanyan Han, et al. Am J Cancer Res. 2020;10(3):727-742. PMC7136921, F3
Possible Homo sapiens genes, matched automatically to the figure's text: CD274, PDCD1LG2, PDCD1
